Reaction: protoporphyrin IX + 3 menadiol = 3 menadione + protoporphyrinogen IX
Mass and charge balanced.

The same reaction in each source database:
- SABIO-RK: Protoporphyrinogen IX + 3 Menadione = Protoporphyrin + 3 Menadiol

Names: protoporphyrinogen IX dehydrogenase (quinone)
EC numbers: 1.3.5.3 (protoporphyrinogen IX dehydrogenase (quinone))
Source identifiers: SABIO-RK 15860
MetaNetX MNXR195235
